Poly-(R)-3-hydroxybutanoate biosynthesis: steps and enzymes across species

Class: Biopolymer metabolism. Curated in 15 organisms.

Members:
- Poly(3-hydroxyalkanoate) polymerase subunit PhaC (EC 2.3.1.-), 10 proteins: (3R)-3-hydroxybutanoyl-CoA + [(3R)-hydroxybutanoate](n) = [(3R)-hydroxybutanoate](n+1) + CoA
- Acetoacetyl-CoA reductase (EC 1.1.1.36), 7 proteins: a (3R)-3-hydroxyacyl-CoA + NADP(+) = a 3-oxoacyl-CoA + NADPH + H(+)
- Acetyl-CoA acetyltransferase (EC 2.3.1.9), 6 proteins: 2 acetyl-CoA = acetoacetyl-CoA + CoA
- Poly(3-hydroxyalkanoate) polymerase subunit PhaE, 3 proteins
- Poly(3-hydroxyalkanoate) polymerase subunit PhaE (EC 2.3.1.-), 3 proteins
- Phasin PhaP, 1 protein
- Poly(3-hydroxyalkanoate) polymerase 1 (EC 2.3.1.-), 1 protein
- Poly(3-hydroxyalkanoate) polymerase 2 (EC 2.3.1.-), 1 protein
- Poly(3-hydroxyalkanoate) polymerase (EC 2.3.1.-), 1 protein
